Automatic matches of the figure's words to Homo sapiens gene names (unchecked): EGFR, AXL, PTEN

Caption: Figure 1. A schematic of the molecular pathways implicated in resistance to EGFR TKIs. Mutations in the EGFR kinase domain (predominantly T790M, which accounts for 50–60% of EGFR inhibitor resistance) abrogate the ability of first generation EGFR TKIs to inhibit mutant EGFR. Second generation EGFR TKIs BIBW2992, PF299804 and WZ4002 are currently in clinical trials and show promise as inhibitors of EGFR T790M. EGFR TKI resistance can also occur via upregulation or activation of other RTKs, such as AXL (20–25%), MET (5%) and HER2, which can bypass the inhibition of oncogenic EGFR signaling and activate downstream effector pathways. RTK-independent activation of some of these downstream effectors can also occur, leading to resistance. PTEN loss and activating PI3K mutations (i.e., E545K) have been observed, leading to constitutive AKT activation. Activating BRAF V600E mutations and MAPK1 amplification have been reported which lead to hyper-activation of MAPK signaling and resistance. NFκB pathway activation has been associated with resistance to EGFR TKI treatment. The Epithelial-Mesenchymal Transition (EMT) and transition to small-cell neuroendocrine phenotype have each been associated with resistance to EGFR TKIs, though the mechanistic underpinnings of these observations are unclear.
Paper: Mechanisms of resistance to EGFR targeted therapies. Gorjan Hrustanovic, et al. Cancer Biol Ther. 2013 Apr 1;14(4):304-314. PMC3667869, F1
Pathway figure: Resistance to EGFR targeted therapies
